Organism: Homo sapiens
Source: Phospho.ELM

Substrates and sites (11):
- JUN (Jun proto-oncogene, AP-1 transcription factor subunit): T239 PQTVPEMPGETPPLSPIDMES; PMID 1956339, 1846781
- CREB1 (cAMP responsive element binding protein 1): S129 TDSQKRREILSRRPSYRKILN; PMID 20541704, 7798217, 15073527
- CTNNB1 (catenin beta 1): S33 SHWQQQSYLDSGIHSGATTTA; S37 QQSYLDSGIHSGATTTAPSLS; T41 LDSGIHSGATTTAPSLSGKGN; PMID 12051714
- HSF1 (heat shock transcription factor 1): S303 PLVRVKEEPPSPPQSPRVEEA; PMID 12665592
- MYC (MYC proto-oncogene, bHLH transcription factor): T58 DIWKKFELLPTPPLSPSRRSG; PMID 11018017, 15150404
- MYLK (myosin light chain kinase): S16 LVASSHISKTSLSVDPSRVDS; PMID 11964068
- ACLY (ATP citrate lyase): T447 FLLNASGSTSTPAPSRTASFS; S451 ASGSTSTPAPSRTASFSESRA; PMID 2176822
- CCND1 (cyclin D1): T286 EEEEEVDLACTPTDVRDVDI; PMID 9832503, 10766840
- EIF2B5 (eukaryotic translation initiation factor 2B subunit epsilon): S535 SESESEQSMDSEEPDSRGGSP; PMID 12133000
- TP53 (tumor protein p53): S33 WKLLPENNVLSPLPSQAMDDL; PMID 11483158
- RCAN1 (regulator of calcineurin 1): S108 PPNPDKQFLISPPASPPVGWK; PMID 12063245

Kinase or kinase group: GSK-3 group
